EC 2.7.1.238: phenol phosphorylase

Reaction catalysed:
- phenol + ATP + H2O = phenyl phosphate + AMP + phosphate + 2 H(+)
Other names: phenylphosphate synthase
Comments:
- The enzyme, characterized from the bacterium Thauera aromatica, catalyzes the first step in an anaerobic phenol degradation pathway.
- The enzyme, composed of three subunits, transfers the beta-phosphoryl from ATP to phenol, forming phenyl phosphate, AMP, and phosphate.
- During catalysis a diphosphoryl group is transferred from ATP to a histidine residue in one of the enzyme's subunits, from which phosphate is cleaved to render the reaction unidirectional.
- The remaining histidine phosphate subsequently serves as the actual phosphorylation agent.
Class: Transferases (EC 2.-.-.-) > Transferring phosphorus-containing groups (EC 2.7.-.-) > Phosphotransferases with an alcohol group as acceptor (EC 2.7.1.-)
Rhea reactions: phenol + ATP + H2O = phenyl phosphate + AMP + phosphate + 2 H(+) (RHEA:73839)
